Caption: SA and ROS Are the Hubs that Integrate Regulatory Signals from Plant Hormone Pathways to Control Leaf Senescence and Plant Immunity. Cross-talks between SA/ROS and other hormones are mainly modulated by key components in their signaling pathways. The SA-dependent responses are suppressed by JA, ET, and ABA via repressing SA-related genes such as biosynthesis gene ICS1. Auxin and BRs also antagonize SA signaling pathway. Additionally, GA and CK mainly synergistically interact with SA. Meanwhile, besides Auxin, ET, JA, ABA, GA, CK, and BR can contribute positively to ROS responses. SA can trigger the accumulation of ROS, and vice versa. Abbreviations: ET, ethylene; JA, jasmonic acid; ABA, abscisic acid; GA, gibberellin; CK, Cytokinin; BR, Brassinosteroid.
Paper: Genetic Network between Leaf Senescence and Plant Immunity: Crucial Regulatory Nodes and New Insights. Yi Zhang, et al. Plants (Basel). 2020 Apr;9(4):495. PMC7238237, F2
Pathway figure: SA and ROS Are the Hubs that Integrate Regulatory Signals from Plant Hormone Pathways to Control Leaf Senescence and Plant Immunity
